A human signalling or metabolic network element (an asterisk marks a variant)

[Definition]
NleC -| RELA

[Steps]
(1) NleC (nleC) inhibits RELA.

[Perturbants]
K23655 (NleC)  nleC; T3SS secreted effector NleC

[Genes]
RELA; RELA proto-oncogene, NF-kB subunit (GeneID 5970)

The network described above: Escherichia NleC to TNF-NFKB signaling pathway
KEGG network element N00929, Homo sapiens
Type: Pathogen

[Network maps]
TNF signaling (nt06516)
Pathogenic Escherichia coli (nt06180)

[Pathways]
Pathogenic Escherichia coli infection (hsa05130)

[Diseases]
Enterohemorrhagic Escherichia coli (EHEC) infection (H00277)
Enteropathogenic Escherichia coli (EPEC) infection (H00278)

[References]
Baruch K et al. Metalloprotease type III effectors that specifically cleave JNK and NF-kappaB. EMBO J 30:221-31 (2011) PMID:21113130
